RHEA:76863: benzylamine + NAD(+) + H2O = benzaldehyde + NH4(+) + NADH + H(+)

Left side:
- benzylamine [benzylaminium]: CHEBI:225238; formula C7H10N, charge 1; SMILES [NH3+]Cc1ccccc1
- NAD(+) [NAD(1−)]: CHEBI:57540; formula C21H26N7O14P2, charge -1; SMILES NC(=O)c1ccc[n+]([C@@H]2O[C@H](COP(=O)([O-])OP(=O)([O-])OC[C@H]3O[C@@H](n4cnc5c(N)ncnc54)[C@H](O)[C@@H]3O)[C@@H](O)[C@H]2O)c1
- H2O [water]: CHEBI:15377; formula H2O, charge 0; SMILES O
Right side:
- benzaldehyde: CHEBI:17169; formula C7H6O, charge 0; SMILES O=Cc1ccccc1
- NH4(+) [ammonium]: CHEBI:28938; formula H4N, charge 1; SMILES [NH4+]
- NADH [NADH(2−)]: CHEBI:57945; formula C21H27N7O14P2, charge -2; SMILES NC(=O)C1=CN([C@@H]2O[C@H](COP(=O)([O-])OP(=O)([O-])OC[C@H]3O[C@@H](n4cnc5c(N)ncnc54)[C@H](O)[C@@H]3O)[C@@H](O)[C@H]2O)C=CC1
- H(+) [hydron]: CHEBI:15378; formula H, charge 1; SMILES [H+]
Reaction SMILES (left to right): [NH3+]CC1=CC=CC=C1.NC(=O)C1=CC=C[N+]([C@@H]2O[C@H](COP(=O)([O-])OP(=O)([O-])OC[C@H]3O[C@@H](N4C=NC5=C4N=CN=C5N)[C@H](O)[C@@H]3O)[C@@H](O)[C@H]2O)=C1.[H]O[H]>>[H]C(=O)C1=CC=CC=C1.[H][N+]([H])([H])[H].NC(=O)C1=CN([C@@H]2O[C@H](COP(=O)([O-])OP(=O)([O-])OC[C@H]3O[C@@H](N4C=NC5=C4N=CN=C5N)[C@H](O)[C@@H]3O)[C@@H](O)[C@H]2O)C=CC1.[H+]
Status: approved, chemically balanced.
Comment: Published in: Itoh, N., Yachi, C. and Kudome, T. Determining a novel NAD+-dependent amine dehydrogenase with a broad substrate range from Streptomyces virginiae IFO 12827: purification and characterization. Journal of Molecular Catalysis B: Enzymatic 10 (2000) 281–290. DOI:10.1016/S1381-1177(00)00111-9

Enzymes curated in Swiss-Prot (1 proteins, 1 organisms):
- Streptomyces virginiae (Streptomyces cinnamonensis): ADK75_29445, Amine dehydrogenase (A0A0L8M630; experimental)
